# GIP2

Organism: Saccharomyces cerevisiae S288C
Source: Gene Ontology annotations (SGD)

Targets (1):
- GLC7 (S000000935), type 1 serine/threonine-protein phosphatase catalytic subunit GLC7: target of protein phosphatase regulator activity, direct assay, PMID 8754819

Regulator gene: S000000856, Gip2p
